POLR3G (polymerase (RNA) III (DNA directed) polypeptide G (32kD))
Signalling relations curated in SPIKE. Organism: Homo sapiens.

Upstream: MYC activates (+) POLR3G by transcription regulation. MYC putative target genes [Zeller 2006, PMID 17093053]